Reaction: diphosphate (MNXM11) + sclarene (MNXM732556) = (+)-copalyl diphosphate (MNXM738940)
Mass and charge balanced.
Compounds:
- diphosphate (MNXM11; chebi:33019), HO7P2, charge -3, SMILES [H]OP(=O)([O-])OP(=O)([O-])[O-]
- sclarene (MNXM732556; metacycM:CPD-14025), C20H32, charge 0, SMILES C=CC(=C)CC[C@@H]1C(=C)CC[C@H]2C(C)(C)CCC[C@]12C
- (+)-copalyl diphosphate (MNXM738940; chebi:58635), C20H33O7P2, charge -3, SMILES C=C1CC[C@H]2C(C)(C)CCC[C@]2(C)[C@H]1CC/C(C)=C/COP(=O)([O-])OP(=O)([O-])[O-]

The same reaction in each source database:
- MetaCyc: (+)-copalyl diphosphate => sclarene + diphosphate
- ModelSEED: Copalyl diphosphate = PPi + H+ + sclarene

Names: sclarene synthase; RXN-12984.c
EC numbers: 4.2.3; 4.2.3.-
Source identifiers: MetaCyc RXN-12984, ModelSEED rxn23287
MetaNetX MNXR117832
